6 reactions in ModelSEED biochemistry, ordered through shared intermediates.

1. D-xylose:NAD+ 1-oxidoreductase (rxn01041): NAD + Xylose <=> NADH + H+ + D-Xylonolactone. EC 1.1.1.121, 1.1.1.175
2. D-xylonolactonase (rxn22685): H2O + D-Xylonolactone => H+ + D-xylonate. EC 3.1.1.-, 3.1.1.M11; dG'0 -4.5 +/- 0.6 kcal/mol (eQuilibrator)
3. xylonate dehydratase (rxn27446): D-xylonate => H2O + 2-Dehydro-3-deoxy-D-pentonate. EC 4.2.1.82; dG'0 -9.7 +/- 0.7 kcal/mol (eQuilibrator)
4. 2-Dehydro-3-deoxy-L-arabinonate hydro-lyase (rxn01633): 2-dehydro-3-deoxy-L-arabinonate => H2O + 2,5-Dioxopentanoate. EC 4.2.1.141, 4.2.1.43; dG'0 -8.1 +/- 0.3 kcal/mol (eQuilibrator)
5. 2,5-dioxopentanoate:NADP+ 5-oxidoreductase (rxn00196): H2O + NADP + 2,5-Dioxopentanoate => NADPH + 2-Oxoglutarate + 2 H+. EC 1.2.1.26, 1.2.1.3; dG'0 -9.2 +/- 0.6 kcal/mol (eQuilibrator)
6. D-xylose:NAD+ 1-oxidoreductase (rxn15185): NAD + alpha-D-Xylose <=> NADH + H+ + D-Xylonolactone. EC 1.1.1.121, 1.1.1.175; dG'0 -2.2 +/- 0.5 kcal/mol (eQuilibrator)

These steps belong to the MetaCyc pathway D-xylose degradation V.
Classes: Xylose Degradation; Sugar Degradation; Carbohydrate Degradation; Degradation/Utilization/Assimilation